Caption: Schematic illustration of SARS-CoV-2-induced JAK–STAT activation and thrombosis.
Paper: Janus Kinase Signaling Pathway and Its Role in COVID-19 Inflammatory, Vascular, and Thrombotic Manifestations. Jonathan D. Ravid, et al. Cells. 2022 Jan;11(2):306. PMC8773838, F1
Pathway figure: Janus Kinase Signaling Pathway and Its Role in COVID-19 Inflammatory, Vascular, and Thrombotic Manifestations
